Reaction: keto-meroacid-2-AMP + Carboxy hexacosanoyl-CoA + H2O = CO2 + CoA + AMP + keto-meroacid-2-mycolate
Not balanced or not checked.
Compounds:
- keto-meroacid-2-AMP (MNXM12030; seedM:cpd16956)
- Carboxy hexacosanoyl-CoA (MNXM2219; biggM:chexccoa)
- H2O (WATER; mnx:WATER), H2O, charge 0, SMILES [H]O[H]
- CO2 (MNXM13; chebi:16526), CO2, charge 0, SMILES O=C=O
- CoA (MNXM727276; chebi:57287), C21H32N7O16P3S, charge -4, SMILES CC(C)(COP(=O)([O-])OP(=O)([O-])OC[C@H]1O[C@@H](N2C=NC3=C2N=CN=C3N)[C@H](O)[C@@H]1OP(=O)([O-])[O-])[C@@H](O)C(=O)NCCC(=O)NCCS
- AMP (MNXM728294; chebi:456215), C10H12N5O7P, charge -2, SMILES NC1=NC=NC2=C1N=CN2[C@@H]1O[C@H](COP(=O)([O-])[O-])[C@@H](O)[C@H]1O
- keto-meroacid-2-mycolate (MNXM8812; seedM:cpd16951)

The same reaction in each source database:
- ModelSEED: H2O + carboxy hexacosanoyl-CoA + keto-meroacid-2-AMP = CoA + CO2 + AMP + keto-meroacid-2-mycolate

Names: Mycolic-Acid-Condensation; MYCON9

Source identifiers: ModelSEED rxn13516
MetaNetX MNXR137557
